# NarP regulon

Organism: Vibrio parahaemolyticus RIMD 2210633
Source: RegPrecise 3
Regulator type: Transcription factor
Regulation mode: activator (repressor)
Size: 44 genes in 13 operons
Method: comparative genomics reconstruction; positions are relative to the first gene's start codon

Regulated operons:
- nirB-nirD-nirC-cysG. Sites: TACCCCTTTAGGGTAG at -108 (score 4.1); TAACCCTTAGGAAGTA at -18 (score 4.7). Genes: nirB (VPA0987): Nitrite reductase large subunit (EC 1.7.1.4); nirD (VPA0986): Nitrite reductase small subunit (EC 1.7.1.4); nirC (VPA0985): Nitrite transporter, FNT family; cysG (VPA0984): Uroporphyrinogen-III methyltransferase (EC 2.1.1.107).
- nrfB-nfrC-nrfD-nrfE-nrfX-nrfF. Sites: TACCCCTAAAGTGGTA at -301 (score 5.3); TACCTCTTAGGAATAA at -197 (score 3.9). Genes: nrfB (VP1928): Cytochrome c-type protein NrfB precursor; nfrC (VP1927): Nitrite reductase, Fe-S center subunit; nrfD (VP1926): Nitrite reductase, NrfD component; nrfE (VP1925): Nitrite reductase, cytochrome c-type heme lyase subunit nrfE; nrfX (VP1924): Nitrite reductase, predicted component NrfX; nrfF (VP1923): Nitrite reductase, cytochrome c-type heme lyase subunit nrfF.
- adhE. Site: CACTACTTTGGTGGTA at -192 (score 4.3). Genes: adhE (VP2121): Alcohol dehydrogenase (EC 1.1.1.1); Acetaldehyde dehydrogenase (EC 1.2.1.10).
- adhB. Site: TACCCCTAAATGGGTA at -113 (score 5.1). Genes: adhB (VPA0566): Alcohol dehydrogenase, iron-containing (EC 1.1.1.1).
- napF-napD-napA-napB-napC. Site: TACCTCCTAAGAGGTA at -123 (score 5.1). Genes: napF (VPA1197): Periplasmic nitrate reductase, ferredoxin-type protein NapF; napD (VPA1198): Periplasmic nitrate reductase component NapD; napA (VPA1199): Periplasmic nitrate reductase precursor (EC 1.7.99.4); napB (VPA1200): Nitrate reductase cytochrome c550-type subunit; napC (VPA1201): Cytochrome c-type protein NapC.
- aspA-dcuA. Site: TACCCACAAAGGGTTA at -225 (score 4.7). Genes: aspA (VP2863): Aspartate ammonia-lyase (EC 4.3.1.1); dcuA (VP2864): C4-dicarboxylate transporter.
- moaA-moaB-moaC-moaD-moaE. Site: TACTCACTAAGCGGTA at -218 (score 4.4). Genes: moaA (VP2096): Molybdenum cofactor biosynthesis protein MoaA; moaB (VP2095): Molybdenum cofactor biosynthesis protein MoaB; moaC (VP2094): Molybdenum cofactor biosynthesis protein MoaC; moaD (VP2093): Molybdenum cofactor biosynthesis protein MoaD; moaE (VP2092): Molybdenum cofactor biosynthesis protein MoaE.
- nrtC-nrtB-nrtD-nirB4-nirD4. Site: TACTACTTTGGAGTTA at -260 (score 4.5). Genes: nrtC (VPA1058): Nitrate ABC transporter, substrate-binding protein; nrtB (VPA1057): Nitrate ABC transporter, permease protein; nrtD (VPA1056): Nitrate ABC transporter, ATP-binding protein; nirB4 (VPA1055): Nitrite reductase large subunit (EC 1.7.1.4); nirD4 (VPA1054): Nitrite reductase large subunit (EC 1.7.1.4).
- pflB. Site: TTCTACTAAAAAGGTA at -24 (score 4). Genes: pflB (VP0994): Pyruvate formate-lyase (EC 2.3.1.54).
- nrfA. Sites: TTATTCCTAAGAGGTA at -293 (score 4.1); TACCACTTTAGGGGTA at -189 (score 5.4). Genes: nrfA (VP1929): Nitrite reductase, cytochrome c(552).
- narQ-narP. Site: TACCTCTTAGGAGGTA at -140 (score 5.1). Genes: narQ (VPA1196): Nitrate/nitrite sensor protein NarQ (EC 2.7.3.-); narP (VPA1195): Nitrate/nitrite response regulator protein NarP, LuxR family.
- torY-torZ. Site: TACCTACAAAGTAGTA at -60 (score 4.5). Genes: torY (VPA0127): Biotin sulfoxide reductase, cytochrome c-type; torZ (VPA0128): Biotin sulfoxide reductase.
- ccmA-ccmB-ccmC-ccmD-ccmE-ccmF-ccmG-ccmH-ccmH. Site: TAGCCACTTATGGTTA at -146 (score 3.9). Genes: ccmA (VP2223): ABC transporter involved in cytochrome c biogenesis, ATPase component CcmA; ccmB (VP2222): ABC transporter involved in cytochrome c biogenesis, CcmB subunit; ccmC (VP2221): Cytochrome c-type biogenesis protein CcmC, putative heme lyase for CcmE; ccmD (VP2220): Cytochrome c-type biogenesis protein CcmD, interacts with CcmCE; ccmE (VP2219): Cytochrome c-type biogenesis protein CcmE, heme chaperone; ccmF (VP2218): Cytochrome c heme lyase, subunit CcmF; ccmG (VP2217): Cytochrome c-type biogenesis protein CcmG/DsbE, thiol:disulfide oxidoreductase; ccmH (VP2216): Cytochrome c heme lyase, subunit CcmH; ccmH (VP2215): Cytochrome c heme lyase, subunit CcmH.

Biological process: Nitrate and nitrite respiration
Effector: Nitrite; Nitrate
Regulator family: LuxR
Regulator locus tag: VPA1195
Regulog: NarP - Vibrionales
